CCDC175 (Homo sapiens): relations recorded in Comparative Toxicogenomics Database

CCDC175 is affected by benzo[a]pyrene [PMID 27901495]; cadmium atom [PMID 24376830]; potassium dichromate [PMID 23718831].